Organism: Escherichia coli K-12 MG1655
EC: 1.1.1.1, 1.1.1.103

## Reactions
Primary alcohol + NAD <=> Aldehyde + NADH + Hydrogen ion
trans-3-Chloro-2-propene-1-ol + NAD <=> trans-3-Chloroallyl aldehyde + NADH + Hydrogen ion
cis-3-Chloro-2-propene-1-ol + NAD <=> cis-3-Chloroallyl aldehyde + NADH + Hydrogen ion
Primary alcohol + NAD + Secondary alcohol <=> Aldehyde + NADH + Hydrogen ion + Ketone
An alcohol + NAD => an aldehyde or ketone + NADH

## Pathways
Collection of Reactions without pathways (PW001891); Fatty acid metabolism (PW000796); Chloroalkane and chloroalkene degradation (ec00625); Drug metabolism - cytochrome P450 (ec00982); Fatty acid metabolism (ec00071); Glycine, serine and threonine metabolism (ec00260); Glycolysis / Gluconeogenesis (ec00010); Metabolic pathways (eco01100); Metabolism of xenobiotics by cytochrome P450 (ec00980); Microbial metabolism in diverse environments (ec01120); Naphthalene degradation (ec00626); Retinol metabolism (ec00830); Tyrosine metabolism (ec00350); alpha-Linolenic acid metabolism (ec00592)

## Metabolites
(2-Naphthyl)methanol; 1-Hydroxymethylnaphthalene; 2-Naphthaldehyde; 3,4-Dihydroxyphenylglycol; Acetaldehyde; Aldehyde; Ethanol; Hydrogen ion; NAD; NADH

Protein: predicted Fe-containing alcohol dehydrogenase, Pfam00465 family (yiaY, b3589, UniProt P37686)